Network: ARNO-ARF-ACTB_G signaling pathway
KEGG network element N01066, Homo sapiens
Type: Reference

Definition
ARNO -> ARF6 -> ARF1 -> (WASF+ABI1+HSPC300+CYFIP+NCKAP1) -> ARP2/3 -> (ACTB,ACTG1)

Steps
Step 1: ARNO (CYTH4, CYTH3, CYTH2, CYTH1) activates ARF6.
Step 2: ARF6 activates ARF1.
Step 3: ARF1 activates (WASF+ABI1+HSPC300+CYFIP+NCKAP1) ((WASF2, WASF3, WASF1)+ABI1+BRK1+(CYFIP1, CYFIP2)+NCKAP1).
Step 4: (WASF+ABI1+HSPC300+CYFIP+NCKAP1) activates ARP2/3 (ACTR2+ACTR3+ARPC1A+ARPC1B+ARPC2+ARPC3+ARPC4+ARPC5+ARPC5L).
Step 5: ARP2/3 activates (ACTB,ACTG1).

Genes
- CYTH4; cytohesin 4 (GeneID 27128)
- CYTH3; cytohesin 3 (GeneID 9265)
- CYTH2; cytohesin 2 (GeneID 9266)
- CYTH1; cytohesin 1 (GeneID 9267)
- ARF6; ADP ribosylation factor 6 (GeneID 382)
- ARF1; ADP ribosylation factor 1 (GeneID 375)
- WASF2; WASP family member 2 (GeneID 10163)
- WASF3; WASP family member 3 (GeneID 10810)
- WASF1; WASP family member 1 (GeneID 8936)
- ABI1; abl interactor 1 (GeneID 10006)
- BRK1; BRICK1 subunit of SCAR/WAVE actin nucleating complex (GeneID 55845)
- CYFIP1; cytoplasmic FMR1 interacting protein 1 (GeneID 23191)
- CYFIP2; cytoplasmic FMR1 interacting protein 2 (GeneID 26999)
- NCKAP1; NCK associated protein 1 (GeneID 10787)
- ACTR2; actin related protein 2 (GeneID 10097)
- ACTR3; actin related protein 3 (GeneID 10096)
- ARPC1A; actin related protein 2/3 complex subunit 1A (GeneID 10552)
- ARPC1B; actin related protein 2/3 complex subunit 1B (GeneID 10095)
- ARPC2; actin related protein 2/3 complex subunit 2 (GeneID 10109)
- ARPC3; actin related protein 2/3 complex subunit 3 (GeneID 10094)
- ARPC4; actin related protein 2/3 complex subunit 4 (GeneID 10093)
- ARPC5; actin related protein 2/3 complex subunit 5 (GeneID 10092)
- ARPC5L; actin related protein 2/3 complex subunit 5 like (GeneID 81873)
- ACTB; actin beta (GeneID 60)
- ACTG1; actin gamma 1 (GeneID 71)

Network maps
- Pathogenic Escherichia coli (nt06180)
- Salmonella (nt06181)
- Shigella (nt06182)

References
- Van Acker T et al. The Small GTPase Arf6: An Overview of Its Mechanisms of Action and of Its Role in Host(-)Pathogen Interactions and Innate Immunity. Int J Mol Sci 20:E2209 (2019) doi:10.3390/ijms20092209
- Humphreys D et al. Inhibition of WAVE Regulatory Complex Activation by a Bacterial Virulence Effector Counteracts Pathogen Phagocytosis. Cell Rep 17:697-707 (2016) doi:10.1016/j.celrep.2016.09.039
- Humphreys D et al. Salmonella virulence effector SopE and Host GEF ARNO cooperate to recruit and activate WAVE to trigger bacterial invasion. Cell Host Microbe 11:129-39 (2012) doi:10.1016/j.chom.2012.01.006
